EC 3.1.4.41: sphingomyelin phosphodiesterase D (BRENDA) (part 3 of 3)

Purification:
- metal affinity chromatography; Loxosceles reclusa, Loxosceles laeta, Loxosceles boneti [Olvera 2006]
- Ni-NTA agarose column chromatography; Hemiscorpius lepturus [Torabi 2017]
- Ni-NTA column chromatography, Mono S column chromatography, and Superdex 75 gel filtration; Corynebacterium pseudotuberculosis, Loxosceles intermedia [Mariutti 2017]
- Ni-NTA resin column chromatography; Arcanobacterium haemolyticum [Gellings 2019, Gellings 2018b]
- Ni2+-chelating Sepharose column chromatography; Loxosceles laeta [de Santi Ferrara 2009]
- overview; Rattus norvegicus [Hassler 2000]
- partial; Loxosceles reclusa [Kurpiewski 1981]
- recombinant enzme from Escherichia coli strain BL21 Star(DE3)pLysS by affinity chromatography; Loxosceles gaucho [Ullah 2014]
- recombinant His6-tagged wild-type and mutant H12A phospholipase Ds from Escherichia coli strain BL21(DE3) by nickel affinity chromatography; Loxosceles intermedia [Ullah 2011]
- recombinant N-terminally His-tagged recombinant enzyme from Escherichia coli strain BL21(lDE3) by nickel affinity chromatography; Loxosceles reclusa, Loxosceles laeta, Loxosceles arizonica [Lajoie 2013]
- reverse phase chromatography; Loxosceles intermedia [Felicori 2006]
- using Ni-NTA chromatography; Loxosceles intermedia [Kusma 2008]

Application:
- biotechnology (use of enzyme as probe of membrane sphingomyelin); Corynebacterium pseudotuberculosis [Subbaiah 2003]
- medicine (a molecular mechanism for Loxosceles venom nephrotoxicity is demonstrated that is dependent on the catalytic activity of phospholipase-D toxin); Loxosceles intermedia [Kusma 2008]
- medicine (recombinant SMase D can replace venom for anti-venom production and therapy); Loxosceles intermedia, Loxosceles gaucho, Loxosceles laeta [de Almeida 2008]
- medicine SMaseD induces apoptosis in human keratinocytes, which is associated with an increased expression of metalloproteinase-2 and -9. The use of metalloproteinase inhibitors, such as tetracycline, may prevent cell death and potentially may prevent tissue destruction after envenomation; Loxosceles intermedia [Paixao-Cavalcante 2006]

Names used:
- A1LB1; Loxosceles arizonica [Lajoie 2013]
- alphaIB2bi; Loxosceles arizonica [Lajoie 2013]
- class II phospholipase D; Loxosceles intermedia [Ullah 2011, de Giuseppe 2011]
- dermonecrotic toxin isoform 1; Loxosceles intermedia [de Giuseppe 2011]
- GDPD; Loxosceles laeta [Catalan 2014]
- glycerophosphoryl diester phosphodiesterase; Loxosceles laeta [Catalan 2014]
- LgRec1; Loxosceles gaucho [Ullah 2014]
- LiD1 (recombinant enzyme); Loxosceles intermedia [Oliveira 2016]
- LIPLD1; Loxosceles laeta [Catalan 2011]
- LIPLD2; Loxosceles laeta [Catalan 2011]
- LiRecDT1; Loxosceles intermedia [de Giuseppe 2011]
- LlPLD1; Loxosceles laeta [Catalan 2014]
- phospholipase D; Loxosceles intermedia, Arcanobacterium haemolyticum [Kusma 2008, Gellings 2019]
- phospholipase D 1; Hemiscorpius lepturus [Torabi 2017]
- PLD; Corynebacterium pseudotuberculosis, Loxosceles intermedia, Arcanobacterium haemolyticum, Hemiscorpius lepturus [Tambourgi 2007, Kusma 2008, de Giuseppe 2011, Gellings 2019, Gellings 2018b, Torabi 2017]
- RecDT1; Loxosceles intermedia [Mariutti 2017]
- RecPLD1 (recombinant isoform); Hemiscorpius lepturus [Torabi 2017]
- SMase; Entamoeba histolytica [Vargas-Villarreal 2010]
- SMase D; Loxosceles laeta, Corynebacterium pseudotuberculosis, Loxosceles intermedia, Loxosceles arizonica, Sicarius hahni, Loxosceles amazonica, Loxosceles rufescens, Loxosceles spadicea, Loxosceles speluncarum, Sicarius damarensis, Sicarius dolichocephalus, Sicarius albospinosus, Ixodes scapularis, Sicarius rugosus, Sicarius cf. hahni GJB-2008, Loxosceles gaucho, Loxosceles reclusa, Arcanobacterium haemolyticum, Loxosceles boneti, Sicarius patagonicus, Loxosceles apachea, Loxosceles sabina, Loxosceles deserta, Loxosceles hirsuta, Loxosceles spinulosa, Loxosceles similis, Loxosceles variegata, Loxosceles sp. 4 GJB-2008, Loxosceles aff. spinulosa GJB-2008, Loxosceles adelaida, Rhipicephalus pulchellus, Loxosceles cf. spinulosa GJB-2008, Sicarius peruensis, Sicarius terrosus, Corynebacterium ulcerans, Photobacterium damselae subsp. damselae [Murakami 2005, Tambourgi 2007, Binford 2005, Binford 2009, de Santi Ferrara 2009, Zobel-Thropp 2010, Ullah 2014, Pedroso 2015, Mariutti 2017, Lopes 2019, Combs 2015, Manzoni-de-Almeida 2018, Correa 2016, Rivera 2015, Oliveira 2016]
- Smase D 1; Loxosceles intermedia, Loxosceles gaucho, Loxosceles laeta, Loxosceles arizonica, Loxosceles apachea, Loxosceles sabina, Loxosceles deserta, Loxosceles hirsuta, Loxosceles vonwredei, Loxosceles spinulosa, Sicarius damarensis [de Almeida 2008, Binford 2009, de Santi Ferrara 2009]
- Smase D 2; Loxosceles intermedia, Loxosceles laeta, Loxosceles reclusa [de Almeida 2008, Binford 2009]
- SMase I; Loxosceles laeta [Murakami 2006]
- SMase I (recombinant enzyme); Loxosceles laeta [de Santi Ferrara 2009]
- SMase II (recombinant enzyme); Loxosceles laeta [de Santi Ferrara 2009]
- SMase P1; Loxosceles intermedia [Tambourgi 2007, de Andrade 2006]
- SMase P2; Loxosceles intermedia [de Andrade 2006]
- SMase-C; Entamoeba histolytica [Vargas-Villarreal 2010]
- SMase-D; Loxosceles laeta, Loxosceles intermedia, Loxosceles gaucho, Loxosceles similis [Gomes 2011]
- SMaseD; Loxosceles intermedia, Loxosceles sp. [Paixao-Cavalcante 2006, van den Berg 2012]
- SMD; Loxosceles sp., Loxosceles reclusa, Loxosceles laeta, Loxosceles boneti [van Meeteren 2007, Olvera 2006, Stock 2012]
- sphingomyelase D; Loxosceles reclusa, Loxosceles laeta, Loxosceles boneti [Olvera 2006]
- sphingomyelin phosphodiesterase D; Corynebacterium pseudotuberculosis, Loxosceles reclusa, Arcanobacterium haemolyticum, Loxosceles laeta, Loxosceles intermedia, Loxosceles boneti, Loxosceles arizonica, Loxosceles gaucho, Sicarius patagonicus, Loxosceles apachea, Loxosceles sabina, Loxosceles deserta, Loxosceles amazonica, Loxosceles rufescens, Loxosceles spadicea, Loxosceles hirsuta, Loxosceles spinulosa, Sicarius damarensis, Sicarius albospinosus, Loxosceles similis, Loxosceles variegata, Loxosceles sp. 4 GJB-2008, Loxosceles aff. spinulosa GJB-2008, Loxosceles adelaida, Rhipicephalus pulchellus, Loxosceles cf. spinulosa GJB-2008, Sicarius peruensis, Sicarius terrosus, Ixodes scapularis [Pedroso 2015, Lopes 2019]
- sphingomyelin-specific phospholipase D; Arcanobacterium haemolyticum [Gellings 2019, Gellings 2018b]
- sphingomyelinase; Entamoeba histolytica, Loxosceles laeta [Vargas-Villarreal 2010, Catalan 2014]
- sphingomyelinase D; Corynebacterium pseudotuberculosis, Loxosceles intermedia, Loxosceles reclusa, Loxosceles sp., Sicarius hahni, Loxosceles amazonica, Loxosceles rufescens, Loxosceles spadicea, Loxosceles speluncarum, Sicarius damarensis, Sicarius dolichocephalus, Sicarius albospinosus, Ixodes scapularis, Loxosceles laeta, Loxosceles arizonica, Sicarius rugosus, Sicarius cf. hahni GJB-2008, Loxosceles gaucho [Tambourgi 2007, Dragulev 2007, van Meeteren 2007, Felicori 2006, Binford 2009, de Santi Ferrara 2009, Zobel-Thropp 2010, Ullah 2014, van den Berg 2012, Stock 2012]
- sphingomyelinase D 1; Loxosceles intermedia, Loxosceles gaucho, Loxosceles laeta, Loxosceles arizonica, Loxosceles apachea, Loxosceles sabina, Loxosceles deserta, Loxosceles hirsuta, Loxosceles vonwredei, Loxosceles spinulosa, Sicarius damarensis [de Almeida 2008, Binford 2009, de Santi Ferrara 2009]
- sphingomyelinase D 2; Loxosceles intermedia, Loxosceles laeta, Loxosceles reclusa [de Almeida 2008, Binford 2009]
- sphingomyelinase P1; Loxosceles intermedia [de Andrade 2006]
- sphingomyelinase P2; Loxosceles intermedia [de Andrade 2006]
- sphingomyelinase-D; Loxosceles laeta, Loxosceles intermedia, Loxosceles gaucho, Loxosceles similis [Gomes 2011]

References:
[Kurpiewski 1981] Kurpiewski, G.; Forrester, L.J.; Barrett, J.T.; Campbell, B.J. Platelet aggregation and sphingomyelinase D activity of a purified toxin from the venom of Loxosceles rescula (1981), Biochim. Biophys. Acta, 678, 467-476.
[Subbaiah 2003] Subbaiah, P.V.; Billington, S.J.; Jost, B.H.; Songer, J.G.; Lange, Y. Sphingomyelinase D, a novel probe for cellular sphingomyelin: effects on cholesterol homeostasis in human skin fibroblasts (2003), J. Lipid Res., 44, 1574-1580.
[Hassler 2000] Hassler, D.F.; Laethem, R.M.; Smith, G.K. A high throughput sphingomyelinase assay (2000), Methods Enzymol., 311, 176-184.
[Murakami 2006] Murakami, M.T.; Fernandes-Pedrosa, M.F.; de Andrade, S.A.; Gabdoulkhakov, A.; Betzel, C.; Tambourgi, D.V.; Arni, R.K. Structural insights into the catalytic mechanism of sphingomyelinases D and evolutionary relationship to glycerophosphodiester phosphodiesterases (2006), Biochem. Biophys. Res. Commun., 342, 323-329.
[Murakami 2005] Murakami, M.T.; Fernandes-Pedrosa, M.F.; Tambourgi, D.V.; Arni, R.K. Structural basis for metal ion coordination and the catalytic mechanism of sphingomyelinases D (2005), J. Biol. Chem., 280, 13658-13664.
[Paixao-Cavalcante 2006] Paixao-Cavalcante, D.; van den Berg, C.W.; de Freitas Fernandes-Pedrosa, M.; Goncalves de Andrade, R.M.; Tambourgi, D.V. Role of matrix metalloproteinases in HaCaT keratinocytes apoptosis induced by loxosceles venom sphingomyelinase D (2006), J. Invest. Dermatol., 126, 61-68.
[Tambourgi 2007] Tambourgi, D.V.; Pedrosa, M.F.; de Andrade, R.M.; Billington, S.J.; Griffiths, M.; van den Berg, C.W. Sphingomyelinases D induce direct association of C1q to the erythrocyte membrane causing complement mediated autologous haemolysis (2007), Mol. Immunol., 44, 576-582.
[Binford 2005] Binford, G.J.; Cordes, M.H.; Wells, M.A. Sphingomyelinase D from venoms of Loxosceles spiders: evolutionary insights from cDNA sequences and gene structure (2005), Toxicon, 45, 547-560.
[de Andrade 2006] de Andrade, S.A.; Murakami, M.T.; Cavalcante, D.P.; Arni, R.K.; Tambourgi, D.V. Kinetic and mechanistic characterization of the sphingomyelinases D from Loxosceles intermedia spider venom (2006), Toxicon, 47, 380-386.
[Dragulev 2007] Dragulev, B.; Bao, Y.; Ramos-Cerrillo, B.; Vazquez, H.; Olvera, A.; Stock, R.; Algaron, A.; Fox, J.W. Upregulation of IL-6, IL-8, CXCL1, and CXCL2 Dominates Gene Expression in Human Fibroblast Cells Exposed to Loxosceles reclusa Sphingomyelinase D: Insights into Spider Venom Dermonecrosis (2007), J. Invest. Dermatol., 127, 1264-1266.
[van Meeteren 2007] van Meeteren, L.A.; Stortelers, C.; Moolenaar, W.H. Upregulation of Cytokine Expression in Fibroblasts Exposed to Loxosceles Sphingomyelinase D: What is the Trigger? (2007), J. Invest. Dermatol., 127, 1266-1267.
[Felicori 2006] Felicori, L.; Araujo, S.C.; de Avila, R.A.; Sanchez, E.F.; Granier, C.; Kalapothakis, E.; Chavez-Olortegui, C. Functional characterization and epitope analysis of a recombinant dermonecrotic protein from Loxosceles intermedia spider (2006), Toxicon, 48, 509-519.
[Olvera 2006] Olvera, A.; Ramos-Cerrillo, B.; Estevez, J.; Clement, H.; de Roodt, A.; Paniagua-Solis, J.; Vazquez, H.; Zavaleta, A.; Arruz, M.S.; Stock, R.P.; Alagon, A. North and South American Loxosceles spiders: development of a polyvalent antivenom with recombinant sphingomyelinases D as antigens (2006), Toxicon, 48, 64-74.
[de Almeida 2008] de Almeida, D.M.; Fernandes-Pedrosa, M.d.e..F.; de Andrade, R.M.; Marcelino, J.R.; Gondo-Higashi, H.; de Azevedo, I.d.e..L.; Ho, P.L.; van den Berg, C.; Tambourgi, D.V. A new anti-loxoscelic serum produced against recombinant sphingomyelinase D: results of preclinical trials (2008), Am. J. Trop. Med. Hyg., 79, 463-470.
[Kusma 2008] Kusma, J.; Chaim, O.M.; Wille, A.C.; Ferrer, V.P.; Sade, Y.B.; Donatti, L.; Gremski, W.; Mangili, O.C.; Veiga, S.S. Nephrotoxicity caused by brown spider venom phospholipase-D (dermonecrotic toxin) depends on catalytic activity (2008), Biochimie, 90, 1722-1736.
[Binford 2009] Binford, G.J.; Bodner, M.R.; Cordes, M.H.; Baldwin, K.L.; Rynerson, M.R.; Burns, S.N.; Zobel-Thropp, P.A. Molecular evolution, functional variation, and proposed nomenclature of the gene family that includes sphingomyelinase D in sicariid spider venoms (2009), Mol. Biol. Evol., 26, 547-566.
[de Santi Ferrara 2009] de Santi Ferrara, G.I.; Fernandes-Pedrosa, M.D.; Junqueira-de-Azevedo, I.D.; Goncalves-de-Andrade, R.M.; Portaro, F.C.; Manzoni-de-Almeida, D.; Murakami, M.T.; Arni, R.K.; van den Berg, C.W.; Ho, P.L.; Tambourgi, D.V. SMase II, a new sphingomyelinase D from Loxosceles laeta venom gland: Molecular cloning, expression, function and structural analysis (2009), Toxicon, 53, 743-753.
[Zobel-Thropp 2010] Zobel-Thropp, P.A.; Bodner, M.R.; Binford, G.J. Comparative analyses of venoms from American and African Sicarius spiders that differ in sphingomyelinase D activity (2010), Toxicon, 55, 1274-1282.
[Ullah 2011] Ullah, A.; de Giuseppe, P.O.; Murakami, M.T.; Trevisan-Silva, D.; Wille, A.C.; Chaves-Moreira, D.; Gremski, L.H.; da Silveira, R.B.; Sennf-Ribeiro, A.; Chaim, O.M.; Veiga, S.S.; Arni, R.K. Crystallization and preliminary X-ray diffraction analysis of a class II phospholipase D from Loxosceles intermedia venom (2011), Acta Crystallogr. Sect. F, 67, 234-236.
[de Giuseppe 2011] de Giuseppe, P.O.; Ullah, A.; Silva, D.T.; Gremski, L.H.; Wille, A.C.; Chaves Moreira, D.; Ribeiro, A.S.; Chaim, O.M.; Murakami, M.T.; Veiga, S.S.; Arni, R.K. Structure of a novel class II phospholipase D: catalytic cleft is modified by a disulphide bridge (2011), Biochem. Biophys. Res. Commun., 409, 622-627.
[Vargas-Villarreal 2010] Vargas-Villarreal, J.; Palacios-Corona, R.; Hernandez-Luna, C.; Mata-Cardenas, B.D.; Torres de la Cruz, V.M.; Cortes-Gutierrez, E.I.; Gonzalez-Salazar, F.; Garza-Gonzalez, J.N.; Escobedo-Guajardo, B.L.; Said-Fernandez, S. Entamoeba histolytica: soluble and membrane-associated neutral sphingomyelinase-C and other unidentified esterase activity (2010), Exp. Parasitol., 125, 394-399.
[Catalan 2011] Catalan, A.; Cortes, W.; Sagua, H.; Gonzalez, J.; Araya, J.E. Two new phospholipase D isoforms of Loxosceles laeta: Cloning, heterologous expression, functional characterization, and potential biotechnological application (2011), J. Biochem. Mol. Toxicol., 25, 393-403.
[Gomes 2011] Gomes, M.T.; Guimaraes, G.; Frezard, F.; Kalapothakis, E.; Minozzo, J.C.; Chaim, O.M.; Veiga, S.S.; Oliveira, S.C.; Chavez-Olortegui, C. Determination of sphingomyelinase-D activity of Loxosceles venoms in sphingomyelin/cholesterol liposomes containing horseradish peroxidase (2011), Toxicon, 57, 574-579.
[Ullah 2014] Ullah, A.; Magalhaes, G.S.; Masood, R.; Mariutti, R.B.; Coronado, M.A.; Murakami, M.T.; Barbaro, K.C.; Arni, R.K. Crystallization and preliminary X-ray diffraction analysis of a novel sphingomyelinase D from Loxosceles gaucho venom (2014), Acta Crystallogr. Sect. F, 70, 1418-1420.
[van den Berg 2012] van den Berg, C.W.; Goncalves-de-Andrade, R.M.; Okamoto, C.K.; Tambourgi, D.V. C5a receptor is cleaved by metalloproteases induced by sphingomyelinase D from Loxosceles spider venom (2012), Immunobiology, 217, 935-941.
[Stock 2012] Stock, R.P.; Brewer, J.; Wagner, K.; Ramos-Cerrillo, B.; Duelund, L.; Jernsh?j, K.D.; Olsen, L.F.; Bagatolli, L.A. Sphingomyelinase D activity in model membranes: structural effects of in situ generation of ceramide-1-phosphate (2012), PLoS ONE, 7, e36003.
[Lajoie 2013] Lajoie, D.M.; Zobel-Thropp, P.A.; Kumirov, V.K.; Bandarian, V.; Binford, G.J.; Cordes, M.H. Phospholipase D toxins of brown spider venom convert lysophosphatidylcholine and sphingomyelin to cyclic phosphates (2013), PLoS ONE, 8, e72372.
[Catalan 2014] Catalan, A.; Cortes, W.; Munoz, C.; Araya, J.E. Tryptophan and aspartic acid residues present in the glycerophosphoryl diester phosphodiesterase (GDPD) domain of the Loxosceles laeta phospholipase D are essential for substrate recognition (2014), Toxicon, 81, 43-47.
[Pedroso 2015] Pedroso, A.; Matioli, S.R.; Murakami, M.T.; Pidde-Queiroz, G.; Tambourgi, D.V. Adaptive evolution in the toxicity of a spiders venom enzymes (2015), BMC Evol. Biol., 15, 290 .
[Gellings 2019] Gellings, P.S.; McGee, D.J. Arcanobacterium haemolyticum utilizes both phospholipase D and arcanolysin to mediate its uptake into non-phagocytic cells (2019), Infect. Immun., 87, e00832-18 .
[Mariutti 2017] Mariutti, R.B.; Chaves-Moreira, D.; Vuitika, L.; Caruso, I.P.; Coronado, M.A.; Azevedo, V.A.; Murakami, M.T.; Veiga, S.S.; Arni, R.K. Bacterial and arachnid sphingomyelinases D comparison of biophysical and pathological activities (2017), J. Cell. Biochem., 118, 2053-2063 .
[Lopes 2019] Lopes, P.H.; Murakami, M.T.; Portaro, F.C.V.; Mesquita Pasqualoto, K.F.; van den Berg, C.; Tambourgi, D.V. Targeting Loxosceles spider sphingomyelinase D with small-molecule inhibitors as a potential therapeutic approach for loxoscelism (2019), J. Enzyme Inhib. Med. Chem., 34, 310-321 .
[Combs 2015] Combs, D.J.; Lu, Z. Sphingomyelinase D inhibits store-operated Ca2+ entry in T lymphocytes by suppressing ORAI current (2015), J. Gen. Physiol., 146, 161-172 .
[Manzoni-de-Almeida 2018] Manzoni-de-Almeida, D.; Squaiella-Baptistao, C.C.; Lopes, P.H.; van den Berg, C.W.; Tambourgi, D.V. Loxosceles venom sphingomyelinase D activates human blood leukocytes Role of the complement system (2018), Mol. Immunol., 94, 45-53 .
[Correa 2016] Correa, M.A.; Okamoto, C.K.; Goncalves-de-Andrade, R.M.; van den Berg, C.W.; Tambourgi, D.V. Sphingomyelinase D from Loxosceles laeta venom induces the expression of MMP7 in human keratinocytes contribution to dermonecrosis (2016), PLoS ONE, 11, e0153090 .
[Gellings 2018b] Gellings, P.S.; McGee, D.J. Arcanobacterium haemolyticum phospholipase D enzymatic activity promotes the hemolytic activity of the cholesterol-dependent cytolysin arcanolysin (2018), Toxins, 10, E213 .
[Rivera 2015] Rivera, I.G.; Ordonez, M.; Presa, N.; Gomez-Larrauri, A.; Simon, J.; Trueba, M.; Gomez-Munoz, A. Sphingomyelinase D/ceramide 1-phosphate in cell survival and inflammation (2015), Toxins, 7, 1457-1466 .
[Torabi 2017] Torabi, E.; Behdani, M.; Chafi, M.H.; Moazzami, R.; Sabatier, J.M.; Khalaj, V.; Shahbazzadeh, D.; Bagheri, K.P. Characteristics and lethality of a novel recombinant dermonecrotic venom phospholipase D from Hemiscorpius lepturus (2017), Toxins, 9, E102 .
[Oliveira 2016] Oliveira, C.F.; Vilela, A.; Coura, L.A.; Rodrigues, F.T.; Nagem, R.A.; Chavez-Olortegui, C.; Maioli, T.U.; Felicori, L.F. Protective antibodies against a sphingomyelinase D from Loxosceles intermedia spider venom elicited in mice with different genetic background (2016), Vaccine, 34, 3828-3834 .